MNXR154921: Butyryl-CoA dehydrogenase

Reaction: Trans But 2 enoyl CoA + FADH2 = butanoyl-CoA + FAD
Not balanced or not checked.
Compounds:
- Trans But 2 enoyl CoA (MNXM1092626; biggM:butd2coa)
- FADH2 (MNXM1105762; chebi:58307), C27H33N9O15P2, charge -2, SMILES CC1=CC2=C(C=C1C)N(C[C@H](O)[C@H](O)[C@H](O)COP(=O)([O-])OP(=O)([O-])OC[C@H]1O[C@@H](N3C=NC4=C3N=CN=C4N)[C@H](O)[C@@H]1O)C1=C(N2)C(=O)NC(=O)N1
- butanoyl-CoA (MNXM1104300; chebi:57371), C25H38N7O17P3S, charge -4, SMILES CCCC(=O)SCCNC(=O)CCNC(=O)[C@H](O)C(C)(C)COP(=O)([O-])OP(=O)([O-])OC[C@H]1O[C@@H](N2C=NC3=C2N=CN=C3N)[C@H](O)[C@@H]1OP(=O)([O-])[O-]
- FAD (MNXM1364149; chebi:57692), C27H33N9O15P2, charge 0, SMILES CC1=CC2=C(C=C1C)N(C[C@H](O)[C@H](O)[C@H](O)COP(=O)(O)OP(=O)(O)OC[C@H]1O[C@@H](N3C=NC4=C3N=CN=C4N)[C@H](O)[C@@H]1O)C1=NC(=O)NC(=O)C1=N2

The same reaction in each source database:
- BiGG BTCOADm (Butyryl-CoA dehydrogenase): Flavin adenine dinucleotide reduced + Trans But 2 enoyl CoA C25H36N7O17P3S = Flavin adenine dinucleotide oxidized + Butanoyl-CoA
